A lipid-related gene of Saccharomyces cerevisiae S288c (LIPID MAPS Proteome Database).

GO function: ATP binding (IEA); ATPase activity, coupled to transmembrane movement of substances (ISS)
GO process: sterol transport (IMP); transmembrane transport (ISS)
GO component: integral component of membrane (IEA); membrane (ISS)
Domains: AAA+ ATPase domain; ABC transporter, conserved site; ABC-2 type transporter; ABC_transporter-like; P-loop containing nucleoside triphosphate hydrolase; PDR_CDR_ABC

This is PDR11, ATP-binding cassette multidrug transporter PDR11 (Saccharomyces cerevisiae S288c).